SynGO synapse annotation of Sptbn2
GO-CAM causal activity model. Organism: Mus musculus.
Rationale: Authors show that SPTBN2; betaIII spectrin is a protein that is localized in the spine neck. Perturbation of SPTBN2; betaIII spectrin results in problems with spine formation (accumulation of postsynaptic marker proteins). Presynaptic components appear to assemble fine. Together I interpreted this as that SPTBN2; betaIII spectrin is a structural component of the postsynapse that via this function influences the organization of synapses and synaptic transmission.. Experimental description: Figure legend: "C, Immunogold EM of III spectrin staining in thin sections of mouse brain. "
Gene products: Sptbn2

Annotated activities:
1. activity of Sptbn2 [RNAi, cell-based assay, confocal microscopy, electron microscopy, immunodetection assay, patch-clamp recording: PMID 28576936]
   part of: regulation of postsynaptic specialization assembly (occurs in glutamatergic synapse (part of hippocampal formation)) [PMID 28576936]